Curated chemical-gene interactions, Comparative Toxicogenomics Database (part 1 of 2)
Organism: Sus scrofa

The compound results in increased expression of mRNA:
- ABO, ACTG2, ADGRD1, AHSP, AP3M2, ARHGAP11A, ARPP21, ASNS, ATP13A4, BEX2, BEX3, BEX4, CA2, CAMP, CCL2, CCL3L1, CDK19, CDK6, CENPF, CENPI, CLGN, CLU, COL1A1, COL1A2, COL3A1, CPT1A, CTSV, DACT1, DCN, DMXL2, DSE, ECT2, EEF1A1, EGR1, ENPP1, EPCAM, FABP4, FABP6, FBN1, FLI1, FRYL, FSTL1, GAS1, GJA1, GZMH, HNRNPLL, HSD17B12, IFI6, IFIT1, INHBA, ISG20, ITGAV, ITGB3, KCNH5, KCNH8, KIF11, KIF15, LIF, LPL, LSAMP, MAL, MEDAG, MMD2, MPZL2, MSI2, MX2, MYCN, MYH10, NDC80, NOTCH2NLA, NREP, NUF2, NUSAP1, OAS1, PALM2AKAP2, PBK, PCDH15, PDZD2, PLA2G12A, PLK4, PPAT, PRSS16, PSAT1, PTPRR, RNF113A, RNF128, RSAD2, SHMT1, SLC24A5, SLC38A6, SLC4A4, SORCS2, SOX4, SPARC, SPATA17, STX8, TAGLN2, TCF12, TIMP3, TRAC, TRIM13, UHRF1, UNC45B, VWF, ZDHHC2, ZNF507, ZNF6 (PMID 21852083)
- SREBF1 (PMID 31360149)

The compound results in decreased expression of mRNA:
- A2M, ACTG1, ACVR1, ADGRL2, ASH2L, ATP9A, AXL, CCDC88A, CCL15, CD163, CES1, CITED4, CXCL14, CXCL6, CYP1B1, CYP2C9, DDX17, EEA1, ERC2, GALNT3, GATA3, HERC6, HEXB, IFI6, IFIT2, IFIT3, IGHM, ITGA2, KCNE3, KMO, LRIG3, MAL, MEIS1, MRAS, MX1, MX2, OAS1, PARVB, PERP, RAC1, RND3, RNF144B, S100A9, SELENOP, SLPI, TAC1, TIE, TLR8, VCAN, XRCC2, ZBP1 (PMID 21852083)

The compound affects the expression of mRNA:
- FFAR1, FFAR2, FFAR4, GPR119 (PMID 31360149)

The compound results in decreased expression of protein:
- PPARA, PPARG, SLC2A4 (PMID 21739664)

The compound results in increased secretion of protein:
- ALB, INS (PMID 21739664)

The compound results in increased expression of protein:
- RBP4 (PMID 21739664)

Interactions in context:
- [the compound co-treated with Resveratrol] results in increased expression of ABLIM1 mRNA (PMID 21852083)
- the compound inhibits the reaction [Sodium Glutamate results in increased expression of ACACA mRNA] (PMID 31360149)
- [the compound co-treated with Resveratrol] results in increased expression of ADGB mRNA (PMID 21852083)
- Resveratrol inhibits the reaction [the compound results in increased expression of ADGRD1 mRNA] (PMID 21852083)
- [the compound co-treated with Resveratrol] results in decreased expression of ARID1B mRNA (PMID 21852083)
- Resveratrol inhibits the reaction [the compound results in increased expression of ARPP21 mRNA] (PMID 21852083)
- [the compound co-treated with Resveratrol] results in increased expression of ARSG mRNA (PMID 21852083)
- the compound promotes the reaction [Resveratrol results in decreased expression of ASH2L mRNA] (PMID 21852083)
- Resveratrol inhibits the reaction [the compound results in increased expression of ASNS mRNA] (PMID 21852083)
- [the compound co-treated with Resveratrol] results in decreased expression of ATP6V1G2 mRNA (PMID 21852083)
- [the compound co-treated with Resveratrol] results in increased expression of BCHE mRNA (PMID 21852083)
- Resveratrol inhibits the reaction [the compound results in increased expression of BEX2 mRNA] (PMID 21852083)
- Resveratrol inhibits the reaction [the compound results in increased expression of BEX3 mRNA] (PMID 21852083)
- Resveratrol inhibits the reaction [the compound results in increased expression of BEX4 mRNA] (PMID 21852083)
- [the compound co-treated with Resveratrol] results in increased expression of CALD1 mRNA (PMID 21852083)
- Resveratrol inhibits the reaction [the compound results in increased expression of CAMP mRNA] (PMID 21852083)
- [the compound co-treated with Resveratrol] results in decreased expression of CAPSL mRNA (PMID 21852083)
- [the compound co-treated with Resveratrol] results in increased expression of CAVIN2 mRNA (PMID 21852083)
- Resveratrol inhibits the reaction [the compound results in decreased expression of CCDC88A mRNA] (PMID 21852083)
- Resveratrol inhibits the reaction [the compound results in increased expression of CCL2 mRNA] (PMID 21852083)
- [the compound co-treated with Resveratrol] results in decreased expression of CCL8 mRNA (PMID 21852083)
- [the compound co-treated with Resveratrol] results in increased expression of CCR2 mRNA (PMID 21852083)
- [the compound co-treated with Resveratrol] results in decreased expression of CCR9 mRNA (PMID 21852083)
- [the compound co-treated with Resveratrol] results in increased expression of CD28 mRNA (PMID 21852083)
- [the compound co-treated with Resveratrol] results in increased expression of CDC42BPA mRNA (PMID 21852083)
- [the compound co-treated with Resveratrol] results in decreased expression of CDCA7 mRNA (PMID 21852083)
- Resveratrol inhibits the reaction [the compound results in increased expression of CDK6 mRNA] (PMID 21852083)
- [the compound co-treated with Resveratrol] results in decreased expression of CDKAL1 mRNA (PMID 21852083)
- [the compound co-treated with Resveratrol] results in increased expression of CEBPD mRNA (PMID 21852083)
- [the compound co-treated with Resveratrol] results in decreased expression of CENPE mRNA (PMID 21852083)
- Resveratrol inhibits the reaction [the compound results in increased expression of CENPF mRNA] (PMID 21852083)
- Sodium Glutamate inhibits the reaction [the compound results in decreased expression of CES1 mRNA] (PMID 31360149)
- [the compound co-treated with Resveratrol] results in increased expression of CES3 mRNA (PMID 21852083)
- [the compound co-treated with Resveratrol] results in decreased expression of CHI3L1 mRNA (PMID 21852083)
- [the compound co-treated with Resveratrol] results in increased expression of CLIP1 mRNA (PMID 21852083)
- Resveratrol promotes the reaction [the compound results in increased expression of CLU mRNA] (PMID 21852083)
- [the compound co-treated with Resveratrol] results in decreased expression of COL14A1 mRNA (PMID 21852083)
- Resveratrol inhibits the reaction [the compound results in increased expression of COL1A1 mRNA] (PMID 21852083)
- Resveratrol inhibits the reaction [the compound results in increased expression of COL1A2 mRNA] (PMID 21852083)
- Resveratrol inhibits the reaction [the compound results in increased expression of COL3A1 mRNA] (PMID 21852083)
- [the compound co-treated with Resveratrol] results in increased expression of COX11 mRNA (PMID 21852083)
- [the compound co-treated with Resveratrol] results in increased expression of CRISPLD2 mRNA (PMID 21852083)
- [the compound co-treated with Resveratrol] results in increased expression of CRYBA1 mRNA (PMID 21852083)
- [the compound co-treated with Resveratrol] results in increased expression of CTNNA1 mRNA (PMID 21852083)
- Resveratrol inhibits the reaction [the compound results in increased expression of CTSV mRNA] (PMID 21852083)
- [the compound co-treated with Resveratrol] results in decreased expression of CYB561 mRNA (PMID 21852083)
- Resveratrol inhibits the reaction [the compound results in increased expression of DACT1 mRNA] (PMID 21852083)
- [the compound co-treated with Resveratrol] results in decreased expression of DARS1 mRNA (PMID 21852083)
- Resveratrol inhibits the reaction [the compound results in increased expression of DCN mRNA] (PMID 21852083)
- [the compound co-treated with Resveratrol] results in increased expression of DDX17 mRNA (PMID 21852083)
- Resveratrol promotes the reaction [the compound results in decreased expression of DDX17 mRNA] (PMID 21852083)
- Resveratrol inhibits the reaction [the compound results in increased expression of DMXL2 mRNA] (PMID 21852083)
- [the compound co-treated with Resveratrol] results in decreased expression of DNAJB14 mRNA (PMID 21852083)
- [the compound co-treated with Resveratrol] results in increased expression of DSTN mRNA (PMID 21852083)
- [the compound co-treated with Resveratrol] results in increased expression of DTR mRNA (PMID 21852083)
- [the compound co-treated with Resveratrol] results in decreased expression of DYNC2H1 mRNA (PMID 21852083)
- Resveratrol inhibits the reaction [the compound results in increased expression of ECT2 mRNA] (PMID 21852083)
- Resveratrol inhibits the reaction [the compound results in increased expression of EEF1A1 mRNA] (PMID 21852083)
- Resveratrol inhibits the reaction [the compound results in increased expression of EGR1 mRNA] (PMID 21852083)
- Resveratrol inhibits the reaction [the compound results in increased expression of ENPP1 mRNA] (PMID 21852083)
- [the compound co-treated with Resveratrol] results in increased expression of ENTPD1 mRNA (PMID 21852083)
- Resveratrol inhibits the reaction [the compound results in increased expression of EPCAM mRNA] (PMID 21852083)
- [the compound co-treated with Resveratrol] results in decreased expression of ERRFI1 mRNA (PMID 21852083)
- [the compound co-treated with Resveratrol] results in decreased expression of ETV5 mRNA (PMID 21852083)
- [the compound co-treated with Resveratrol] results in decreased expression of EYA3 mRNA (PMID 21852083)
- Plant Extracts inhibits the reaction [the compound results in increased expression of FABP4 mRNA] (PMID 21852083)
- Resveratrol inhibits the reaction [the compound results in increased expression of FABP4 mRNA] (PMID 21852083)
- Resveratrol inhibits the reaction [the compound results in increased expression of FABP6 mRNA] (PMID 21852083)
- [the compound co-treated with Resveratrol] results in decreased expression of FAM72A mRNA (PMID 21852083)
- the compound inhibits the reaction [Sodium Glutamate results in increased expression of FASN mRNA] (PMID 31360149)
- Resveratrol inhibits the reaction [the compound results in increased expression of FBN1 mRNA] (PMID 21852083)
- [the compound co-treated with Resveratrol] results in decreased expression of FBXO5 mRNA (PMID 21852083)
- [the compound co-treated with Resveratrol] results in decreased expression of FCER1A mRNA (PMID 21852083)
- the compound affects the reaction [Sodium Chloride affects the expression of FFAR1 mRNA] (PMID 31360149)
- Sodium Chloride affects the reaction [the compound affects the expression of FFAR1 mRNA] (PMID 31360149)
- the compound affects the reaction [Sodium Glutamate affects the expression of FFAR2 mRNA] (PMID 31360149)
- Sodium Glutamate affects the reaction [the compound affects the expression of FFAR2 mRNA] (PMID 31360149)
- the compound affects the reaction [Sodium Glutamate affects the expression of FFAR4 mRNA] (PMID 31360149)
- Sodium Glutamate affects the reaction [the compound affects the expression of FFAR4 mRNA] (PMID 31360149)
- Resveratrol inhibits the reaction [the compound results in increased expression of FSTL1 mRNA] (PMID 21852083)
- Resveratrol inhibits the reaction [the compound results in increased expression of GAS1 mRNA] (PMID 21852083)
- Resveratrol inhibits the reaction [the compound results in decreased expression of GATA3 mRNA] (PMID 21852083)
- Resveratrol inhibits the reaction [the compound results in increased expression of GJA1 mRNA] (PMID 21852083)
- [the compound co-treated with Resveratrol] results in increased expression of GJA10 mRNA (PMID 21852083)
- [the compound co-treated with Resveratrol] results in decreased expression of GOLIM4 mRNA (PMID 21852083)
- Resveratrol inhibits the reaction [the compound results in decreased expression of GOLIM4 mRNA] (PMID 21852083)
- [the compound co-treated with Resveratrol] results in increased expression of GPD2 mRNA (PMID 21852083)
- the compound affects the reaction [Sodium Glutamate affects the expression of GPR119 mRNA] (PMID 31360149)
- Sodium Glutamate affects the reaction [the compound affects the expression of GPR119 mRNA] (PMID 31360149)
- Resveratrol inhibits the reaction [the compound results in increased expression of GZMH mRNA] (PMID 21852083)
- [the compound co-treated with Resveratrol] results in decreased expression of HLA-A mRNA (PMID 21852083)
- [the compound co-treated with Resveratrol] results in decreased expression of HLA-B mRNA (PMID 21852083)
- Resveratrol inhibits the reaction [the compound results in decreased expression of HLA-B mRNA] (PMID 21852083)
- Resveratrol inhibits the reaction [the compound results in increased expression of HNRNPLL mRNA] (PMID 21852083)
- Resveratrol inhibits the reaction [the compound results in increased expression of HSD17B12 mRNA] (PMID 21852083)
- [the compound co-treated with Resveratrol] results in decreased expression of HSPA2 mRNA (PMID 21852083)
- [the compound co-treated with Resveratrol] results in decreased expression of IDH2 mRNA (PMID 21852083)
- [the compound co-treated with Resveratrol] results in decreased expression of IGFBP5 mRNA (PMID 21852083)
- Resveratrol inhibits the reaction [the compound results in increased expression of INHBA mRNA] (PMID 21852083)
- [the compound co-treated with Resveratrol] results in increased expression of IPCEF1 mRNA (PMID 21852083)
- Resveratrol inhibits the reaction [the compound results in decreased expression of ITGA2 mRNA] (PMID 21852083)
- Resveratrol inhibits the reaction [the compound results in increased expression of ITGAV mRNA] (PMID 21852083)
- Resveratrol inhibits the reaction [the compound results in increased expression of KCNH8 mRNA] (PMID 21852083)
- Resveratrol inhibits the reaction [the compound results in increased expression of KIF11 mRNA] (PMID 21852083)
- Resveratrol inhibits the reaction [the compound results in increased expression of KIF15 mRNA] (PMID 21852083)
- [the compound co-treated with Resveratrol] results in increased expression of KIF7 mRNA (PMID 21852083)
- [the compound co-treated with Resveratrol] results in increased expression of KLRA1 mRNA (PMID 21852083)
- Resveratrol inhibits the reaction [the compound results in decreased expression of KMO mRNA] (PMID 21852083)
- Resveratrol inhibits the reaction [the compound results in increased expression of LIF mRNA] (PMID 21852083)
- [the compound co-treated with Resveratrol] results in increased expression of LNPK mRNA (PMID 21852083)
- Resveratrol inhibits the reaction [the compound results in increased expression of LPL mRNA] (PMID 21852083)
- Resveratrol inhibits the reaction [the compound results in increased expression of LSAMP mRNA] (PMID 21852083)
- [the compound co-treated with Resveratrol] results in decreased expression of MAMDC2 mRNA (PMID 21852083)
- [the compound co-treated with Resveratrol] results in decreased expression of MARCKSL1 mRNA (PMID 21852083)
- [the compound co-treated with Resveratrol] results in increased expression of MBTPS1 mRNA (PMID 21852083)
- Resveratrol inhibits the reaction [the compound results in increased expression of MEDAG mRNA] (PMID 21852083)
- [the compound co-treated with Resveratrol] results in decreased expression of MFAP5 mRNA (PMID 21852083)
- Resveratrol inhibits the reaction [the compound results in increased expression of MMD2 mRNA] (PMID 21852083)
- [the compound co-treated with Resveratrol] results in decreased expression of MNDA mRNA (PMID 21852083)
- Resveratrol inhibits the reaction [the compound results in increased expression of MPZL2 mRNA] (PMID 21852083)
- Resveratrol inhibits the reaction [the compound results in increased expression of MSI2 mRNA] (PMID 21852083)
- Resveratrol inhibits the reaction [the compound results in increased expression of MYCN mRNA] (PMID 21852083)
- Resveratrol inhibits the reaction [the compound results in increased expression of MYH10 mRNA] (PMID 21852083)
- [the compound co-treated with Resveratrol] results in increased expression of MYLK mRNA (PMID 21852083)
- [the compound co-treated with Resveratrol] results in decreased expression of MYO10 mRNA (PMID 21852083)
- [the compound co-treated with Resveratrol] results in increased expression of NBEA mRNA (PMID 21852083)
- Resveratrol inhibits the reaction [the compound results in increased expression of NDC80 mRNA] (PMID 21852083)
- [the compound co-treated with Resveratrol] results in decreased expression of NEK2 mRNA (PMID 21852083)
- [the compound co-treated with Resveratrol] results in increased expression of NQO1 mRNA (PMID 21852083)
- Resveratrol inhibits the reaction [the compound results in increased expression of NREP mRNA] (PMID 21852083)
- Resveratrol inhibits the reaction [the compound results in increased expression of NUF2 mRNA] (PMID 21852083)
- Resveratrol inhibits the reaction [the compound results in increased expression of NUSAP1 mRNA] (PMID 21852083)
- [the compound co-treated with Resveratrol] results in increased expression of P2RY12 mRNA (PMID 21852083)
- [the compound co-treated with Resveratrol] results in increased expression of PAK3 mRNA (PMID 21852083)
- Resveratrol inhibits the reaction [the compound results in increased expression of PALM2AKAP2 mRNA] (PMID 21852083)
- [the compound co-treated with Resveratrol] results in increased expression of PAPSS1 mRNA (PMID 21852083)
- Resveratrol inhibits the reaction [the compound results in decreased expression of PARVB mRNA] (PMID 21852083)
- Resveratrol inhibits the reaction [the compound results in increased expression of PBK mRNA] (PMID 21852083)
- [the compound co-treated with Resveratrol] results in decreased expression of PCLAF mRNA (PMID 21852083)
- [the compound co-treated with Resveratrol] results in increased expression of PDE4D mRNA (PMID 21852083)
- Resveratrol inhibits the reaction [the compound results in increased expression of PDZD2 mRNA] (PMID 21852083)
- [the compound co-treated with Resveratrol] results in increased expression of PEG3 mRNA (PMID 21852083)
- [the compound co-treated with Resveratrol] results in increased expression of PID1 mRNA (PMID 21852083)
- [the compound co-treated with Resveratrol] results in decreased expression of PIK3R3 mRNA (PMID 21852083)
- [the compound co-treated with Resveratrol] results in decreased expression of PIWIL3 mRNA (PMID 21852083)
- Resveratrol inhibits the reaction [the compound results in increased expression of PLK4 mRNA] (PMID 21852083)
- Resveratrol inhibits the reaction [the compound results in decreased expression of PPARA protein] (PMID 21739664)
- Resveratrol inhibits the reaction [the compound results in decreased expression of PPARG protein] (PMID 21739664)
- Resveratrol inhibits the reaction [the compound results in increased expression of PPAT mRNA] (PMID 21852083)
- [the compound co-treated with Resveratrol] results in increased expression of PPBP mRNA (PMID 21852083)

Compound: Dietary Fats (MeSH D004041)
